microRNA: ssc-miR-26a
Species: Sus scrofa
Database: miRTarBase
Content: experimentally tested microRNA to target interactions; genes are those of the organism named

Repressed targets with strong evidence (1):
- ARL6IP6 (ADP ribosylation factor like GTPase 6 interacting protein 6): Luciferase reporter assay; PMID 26589421
